Organism: Homo sapiens
Source: PhosphoSitePlus regulatory sites

Modified sites with a known effect (1):
- T1063 phosphorylation: VKQFDAStPKNDISP | function: molecular association, regulation; intracellular localization | protein binding: BLM (induced); TOP3A (induced) | PMID 17218258; 36719798

Protein: ERCC6L (ERCC excision repair 6 like DNA helicase)
Protein type: EC 3.6.4.12; Helicase
UniProt: Q2NKX8
